AMP biosynthesis via de novo pathway in Listeria monocytogenes serotype 4b (strain CLIP80459)

Class: Purine metabolism

Sub-pathway: AMP from IMP
Step 1 of 2: Adenylosuccinate synthetase, gene purA (Lm4b_00064), UniProt C1KV62, EC 6.3.4.4
  IMP + L-aspartate + GTP = N(6)-(1,2-dicarboxyethyl)-AMP + GDP + phosphate + 2 H(+) [RHEA:15753]
  Cofactors: Mg(2+)
  Location: Cytoplasm
  Evidence for the pathway: by sequence model
